Organism: Homo sapiens
Source: PhosphoSitePlus regulatory sites

Modified sites with a known effect (2):
- Y406 phosphorylation: PLLTYQLyGKFSEAM | domain RhoGAP | function: activity, inhibited | process: cell growth, altered | PMID 16777849
- Y1169 phosphorylation: PTPPEPLyVNLALGP | function: molecular association, regulation; phosphorylation | process: cell growth, induced; cell differentiation, induced; transcription, induced; signaling pathway regulation | protein binding: SHP-2 (induced) | note: ERK5 MAP kinase pathway regulation,Cdc42/PAK signaling pathway, regulates phosphorylation of ERK5 and PAK | PMID 17664338

Protein: ARHGAP33 (Rho GTPase activating protein 33)
Protein type: GAP; GAP, Rac/Rho; Vesicle
UniProt: O14559
